MNXR183879: reaction in the MetaNetX namespace

Reaction: (25S)-26-hydroxycholesterol + 2 H(+) + 2 Reduced-ferredoxins + O2 = (25S)-26-oxocholesterol + 2 Oxidized-ferredoxins + 2 H2O
Mass and charge balanced.
Compounds:
- (25S)-26-hydroxycholesterol (MNXM163947; metacycM:CPD-19070), C27H46O2, charge 0, SMILES C[C@H](CO)CCC[C@@H](C)[C@H]1CC[C@H]2[C@@H]3CC=C4C[C@@H](O)CC[C@]4(C)[C@H]3CC[C@]12C
- H(+) (MNXM1; mnx:PROTON), H, charge 1, SMILES [H+]
- Reduced-ferredoxins (MNXM681091; seedM:cpd28082), Fe2S2*8, charge 5, SMILES [*][*][Fe+2]1([*][*])S[Fe+3]([*][*])([*][*])S1
- O2 (MNXM735438; chebi:15379), O2, charge 0, SMILES O=O
- (25S)-26-oxocholesterol (MNXM163948; metacycM:CPD-19071), C27H44O2, charge 0, SMILES C[C@H](C=O)CCC[C@@H](C)[C@H]1CC[C@H]2[C@@H]3CC=C4C[C@@H](O)CC[C@]4(C)[C@H]3CC[C@]12C
- Oxidized-ferredoxins (MNXM588581; seedM:cpd27757), Fe2S2*8, charge 6, SMILES [*][*][Fe+3]1([*][*])S[Fe+3]([*][*])([*][*])S1
- H2O (WATER; mnx:WATER), H2O, charge 0, SMILES [H]O[H]

The same reaction in each source database:
- ModelSEED rxn41141: O2 + 2 H+ + 2 Reduced-ferredoxins + (25S)-26-hydroxycholesterol = 2 H2O + 2 Oxidized-ferredoxins + (25S)-26-oxocholesterol
